MNXR178995: TRANS-RXNAVI-26732.ce.brachyexp.N-ACETYLNEURAMINATE_N-ACETYLNEURAMINATE

Reaction: N-acetylneuraminate [side 1] + H(+) [side 1] + ADP [side 1] + phosphate [side 1] = N-acetylneuraminate [side 2] + ATP [side 1] + H2O [side 1]
Mass and charge balanced. Transport between compartments.
EC numbers: 7.5.2

The same reaction in each source database:
- MetaCyc TRANS-RXN-1557: N-acetylneuraminate [outside] + ATP [inside] + H2O [inside] => N-acetylneuraminate [inside] + ADP [inside] + phosphate [inside] + H+ [inside]
- ModelSEED rxn29775 (TRANS-RXNAVI-26732.ce.brachyexp.N-ACETYLNEURAMINATE_N-ACETYLNEURAMINATE): H2O [inside] + ATP [inside] + Neu5Ac [outside] = ADP [inside] + Phosphate [inside] + H+ [inside] + Neu5Ac [inside]
